8-Epiiridotrial glucoside
KEGG compound C11652
Also called: Boschnaloside

Properties
Formula: C16H24O8
Exact mass: 344.1471
Mol weight: 344.36

Classification
Lipids > PR  Prenol lipids > PR01 Isoprenoids > PR0102 C10 isoprenoids (monoterpenes) > PR010207 Iridoid, 10-alkyliridoid and secoiridoid monoterpenoids
Glycosides > O-glycosides > Iridoid glycosides

Cross-references
CAS: 72963-55-4
PubChem: 13817
LIPIDMAPS: LMPR0102070023
NIKKAJI: J11.959H
